OR2G6 (olfactory receptor, family 2, subfamily G, member 6)
Signalling relations curated in SPIKE. Organism: Homo sapiens.

Member of: Olfactory receptors-F2 (family)